Organism: Actinobacillus pleuropneumoniae serovar 7 str. AP76
Source: RegPrecise 3
Regulator type: RNA regulatory element
Size: 10 genes in 1 operons
Method: comparative genomics reconstruction; positions are relative to the first gene's start codon

Regulated operons:
Operon hisG-hisD-hisC-NT05HA_1771-hisB-APP7_2111-hisH-hisA-hisF-hisI
  Element: CATCACCATCATTCA... at -178 (score 47.6)
  hisG (APP7_2106): ATP phosphoribosyltransferase (EC 2.4.2.17)
  hisD (APP7_2107): Histidinol dehydrogenase (EC 1.1.1.23)
  hisC (APP7_2108): Histidinol-phosphate aminotransferase (EC 2.6.1.9)
  NT05HA_1771 (APP7_2109): Transposase IS200-like protein
  hisB (APP7_2110): Histidinol-phosphatase (EC 3.1.3.15) / Imidazoleglycerol-phosphate dehydratase (EC 4.2.1.19)
  APP7_2111: hypothetical protein
  hisH (APP7_2112): Imidazole glycerol phosphate synthase amidotransferase subunit (EC 2.4.2.-)
  hisA (APP7_2113): Phosphoribosylformimino-5-aminoimidazole carboxamide ribotide isomerase (EC 5.3.1.16)
  hisF (APP7_2114): Imidazole glycerol phosphate synthase cyclase subunit (EC 4.1.3.-)
  hisI (APP7_2115): Phosphoribosyl-AMP cyclohydrolase (EC 3.5.4.19) / Phosphoribosyl-ATP pyrophosphatase (EC 3.6.1.31)

Regulon: His_leader regulon
Biological process: Histidine biosynthesis
Regulator family: RF00514
Regulog: His_leader - Pasteurellales
